BCOR
Type: protein
Organism: Homo sapiens
Identifier: Q6W2J9
Protein name: BCL-6 corepressor

Curated causal relations that act on it:
- MLL-AF9 (fusion protein) up-regulates the activity of BCOR by binding.
  Evidence (PMID 12776190; Mus musculus, NIH-3T3 cell): As BCoR binds the C-terminus of AF9, it seems likely that BCoR will also bind chimeric MLL–AF9 proteins. As transcriptional repressors, BCoR or Pc3 bound to MLL–AF9 might interfere with the expression of genes required for normal hematopoiesis.